Possible Homo sapiens genes, matched automatically to the figure's text: DGCR8, RAN, TRB

Caption: Steps involved in the biogenesis and functions of miRNAs. (A) The miRNAs’ synthesis and maturation pathway. MiRNAs are transcribed by RNA polymerase II enzyme as about 500–3000 nucleotides-long pri-miRNA capped with 7-methylguanosine at its 5′-end and polyadenylated tail at the 3′-end. The pri-miRNAs form a specific secondary structure of hairpin-shape and stem–loop, and are then cleaved by the RNase III family enzymes Drosha-DGCR8 based on the stem–loop structure, which cleaves 11 base pairs away from the single-stranded stem–loop junction to shorten the pri-miRNA to 60–70 nucleotides with double helix hairpin structure to yield the pre-microRNA that contains a 5′-phosphate group and 2–3 nucleotides overhang stretch at the 3′-end. Then, the pre-miRNA is exported to the cytoplasm by the shuttle protein Exportin-5 in an Ran-GTP-dependent manner, where the pre-miRNA is cleaved by the endonuclease cytoplasmic RNase III enzyme Dicer to yield an approximately 22 nucleotides dsRNA with two-nucleotide 3′-overhang miRNA:miRNA* duplex in concert with TRBP or PACT cofactors. The miRNA:miRNA* duplex unwinds by cytoplasmic helicase and one of the strands is defined as a mature miRNA, and miRNA* is quickly degraded. The mature miRNA, AGO2, and other proteins are incorporated into the RISC to form an miRISC. (B) The mechanisms of miRNA action. The activity of mature miRNAs binding to the target mRNA sequence occurs in a perfect or, most often, in an imperfect manner. The complementarity binding is usually restricted to the 5′-end nucleotides 2–8 of the miRNA, termed “seed sequence”, with the mRNA complementary sequences at 3′-UTR. Due to decreased steric hindrance, the perfect miRNA:mRNA complementarity usually lead to degradation of the mRNA by AGO2 via the small interfering RNA (siRNA) pathway and is referred to as “slicer activity”. The imperfect pairing with mRNA causes the RNA-Polymerase to become blocked and leads to the low-level efficiency of mRNA transcription at the initiation, or elongation and termination. In addition, the miRNAs can bind the promoter regions and the coding regions to upregulate the translation of their target mRNA, but this is in the minority.
Paper: MicroRNAs Involved in Carcinogenesis, Prognosis, Therapeutic Resistance, and Applications in Human Triple-Negative Breast Cancer. Lei Ding, et al. Cells. 2019 Dec;8(12):1492. PMC6953059, F1
Pathway figure: Steps involved in the biogenesis and functions of miRNAs
